Gonad development enabled by foxp3a Drer
Organism: Danio rerio
Type: Gene Ontology causal activity model

Activities:
1. activity of foxp3a [mutant phenotype: PMID 33309050]
   is causally upstream of or within gonad development [mutant phenotype: PMID 33309050]

2. activity of foxp3a [mutant phenotype: PMID 33309050]
   is causally upstream of or within sex differentiation [mutant phenotype: PMID 33309050]

Gene products: foxp3a